L-isoleucine biosynthesis in Tremblaya princeps

Class: Amino-acid biosynthesis

Sub-pathway: L-isoleucine from 2-oxobutanoate
Step 2 of 4: Ketol-acid reductoisomerase (NADP(+)), gene ilvC, UniProt Q8KTR6, EC 1.1.1.86
  (2R)-2,3-dihydroxy-3-methylbutanoate + NADP(+) = (2S)-2-acetolactate + NADPH + H(+) [RHEA:22068]
  (2R,3R)-2,3-dihydroxy-3-methylpentanoate + NADP(+) = (S)-2-ethyl-2-hydroxy-3-oxobutanoate + NADPH + H(+) [RHEA:13493]
  Cofactors: Mg(2+)
  Function: Involved in the biosynthesis of branched-chain amino acids (BCAA). Catalyzes an alkyl-migration followed by a ketol-acid reduction of (S)-2-acetolactate (S2AL) to yield (R)-2,3-dihydroxy-isovalerate. In the isomerase reaction, S2AL is rearranged via a Mg-dependent methyl migration to produce 3-hydroxy-3-methyl-2-ketobutyrate (HMKB). In the reductase reaction, this 2-ketoacid undergoes a metal-dependent reduction by NADPH to yield (R)-2,3-dihydroxy-isovalerate.
  Evidence for the pathway: by sequence model
Step 3 of 4: Dihydroxy-acid dehydratase, gene ilvD, UniProt Q8KTS9, EC 4.2.1.9
  (2R)-2,3-dihydroxy-3-methylbutanoate => 3-methyl-2-oxobutanoate + H2O [RHEA:24809]
  (2R,3R)-2,3-dihydroxy-3-methylpentanoate => (S)-3-methyl-2-oxopentanoate + H2O [RHEA:27694]
  Cofactors: [2Fe-2S] cluster, Mg(2+)
  Function: Functions in the biosynthesis of branched-chain amino acids. Catalyzes the dehydration of (2R,3R)-2,3-dihydroxy-3-methylpentanoate (2,3-dihydroxy-3-methylvalerate) into 2-oxo-3-methylpentanoate (2-oxo-3-methylvalerate) and of (2R)-2,3-dihydroxy-3-methylbutanoate (2,3-dihydroxyisovalerate) into 2-oxo-3-methylbutanoate (2-oxoisovalerate), the penultimate precursor to L-isoleucine and L-valine, respectively.
  Evidence for the pathway: by sequence model
